MNXR165994: N-acylglucosamine 2-epimerase

Reaction: an N-acyl-D-mannosamine = an N-acyl-D-glucosamine
Not balanced or not checked.
Compounds:
- an N-acyl-D-mannosamine (MNXM731941; chebi:16062), C7H12NO6*, charge 0, SMILES [*]C(=O)N[C@@H](C=O)[C@H](O)[C@@H](O)[C@@H](O)CO
- an N-acyl-D-glucosamine (MNXM737379; chebi:17274), C7H12NO6*, charge 0, SMILES [*]C(=O)N[C@@H](C=O)[C@@H](O)[C@H](O)[C@H](O)CO
EC numbers: 5.1.3.8 (N-acylglucosamine 2-epimerase)

The same reaction in each source database:
- Rhea 19033: an N-acyl-D-glucosamine = an N-acyl-D-mannosamine
